Curated chemical-gene interactions, Comparative Toxicogenomics Database
Organism: Rattus norvegicus

Interactions in context:
- the compound inhibits the reaction [Tartrazine results in decreased activity of CAT protein] (PMID 26190785)

Effects on cell and tissue processes:
- the compound inhibits the reaction [[Tartrazine affects gamma-aminobutyric acid metabolic process] which results in decreased abundance of gamma-Aminobutyric Acid], in Brain (PMID 26190785)
- the compound inhibits the reaction [[Tartrazine affects membrane lipid catabolic process] which results in increased abundance of Malondialdehyde], in Brain (PMID 26190785)
- the compound inhibits the reaction [Tartrazine results in increased negative regulation of superoxide dismutase activity], in Brain (PMID 26190785)
- the compound inhibits the reaction [Tartrazine results in increased positive regulation of apoptotic process], in Cerebral Cortex (PMID 26190785)

Compound: Cod Liver Oil (MeSH D003060)
